EC 1.12.1.2: hydrogen dehydrogenase

Other names: bidirectional hydrogenase; H2:NAD(+) oxidoreductase; hydrogenase; NAD-linked hydrogenase
Class: Oxidoreductases (EC 1.-.-.-) > Acting on hydrogen as donors (EC 1.12.-.-) > With NAD(+) or NADP(+) as acceptor (EC 1.12.1.-)
Reaction catalysed:
- H2 + NAD(+) = NADH + H(+)
Rhea reactions: H2 + NAD(+) = NADH + H(+) (RHEA:24636)
Cofactors recorded on its proteins: FMN (6), [4Fe-4S] cluster (6), Ni(2+) (4), [2Fe-2S] cluster (3), [3Fe-4S] cluster (2)

Swiss-Prot proteins (8 in 2 organisms):
- Cupriavidus necator (strain ATCC 17699 / DSM 428 / KCTC 22496 / NCIMB 10442 / H16 / Stanier 337) (Ralstonia eutropha): hoxF (P22317), hoxH (P22320), hoxU (P22318), hoxY (P22319)
- Rhodococcus opacus (Nocardia opaca): hoxF (P22658), hoxH (P22661), hoxU (P22659), hoxY (P22660)
